Hydrogen peroxide
Organism: Homo sapiens

Receptors in cell-cell communication lists:
- TRPM2 (Transient receptor potential cation channel subfamily M member 2): listed by MEBOCOST; metabolite receptor; PMID 22493272